mannosylerythritol lipids biosynthesis

Organisms with evidence: not recorded in this copy
Source: MetaCyc
The source copy stores no step order; order and directions below are inferred from shared metabolites.

Identifier: PWY-8371
Pathway class: Fatty Acid and Lipid Biosynthesis
Expected taxonomic range: Ustilaginaceae

Reactions in order:
1. GDP-α-D-mannose + erythritol => 4-O-(beta-D-mannosyl)-erythritol + GDP + H+ (EC 2.4.1.-; RXN-23181)
   enzyme: GDP-mannose:erythritol mannosyltransferase, gene not recorded
2. an acyl-CoA + 4-O-(beta-D-mannosyl)-erythritol => a 4-O-(2'-O-acyl-beta-D-mannopyranosyl)-erythritol + coenzyme A (EC 2.3.1.-; RXN-23182)
   enzyme: acyl-CoA:4-O-(beta-D-mannosyl)-erythritol 2'-O-acyltransferase, gene not recorded
3. an acyl-CoA + a 4-O-(2'-O-acyl-beta-D-mannopyranosyl)-erythritol => a mannosylerythritol lipid D + coenzyme A (EC 2.3.1.-; RXN-23183)
   enzyme: acetyl-CoA:(beta-D-mannosyl)-erythritol 3'-O-acyl-transferase, gene not recorded
4. acetyl-CoA + a mannosylerythritol lipid D => a mannosylerythritol lipid C + coenzyme A (EC 2.3.1.-; RXN-23185)
   enzyme: mannosylerythritol lipid acetyltransferase, gene not recorded
5. acetyl-CoA + a mannosylerythritol lipid C => a mannosylerythritol lipid A + coenzyme A (EC 2.3.1.-; RXN-23187)
   enzyme: mannosylerythritol lipid acetyltransferase, gene not recorded
6. acetyl-CoA + a mannosylerythritol lipid D => a mannosylerythritol lipid B + coenzyme A (EC 2.3.1.-; RXN-23184)
   enzyme: mannosylerythritol lipid acetyltransferase, gene not recorded
   follows step 3
7. acetyl-CoA + a mannosylerythritol lipid B => a mannosylerythritol lipid A + coenzyme A (EC 2.3.1.-; RXN-23186)
   enzyme: mannosylerythritol lipid acetyltransferase, gene not recorded
